int (ZFIN:ZDB-GENE-080317-5)
Organism: Danio rerio
Type: Gene Ontology causal activity model

Annotated activities:
- ZDB-GENE-080317-5 acts causally upstream of or within branching involved in blood vessel morphogenesis [PMID 17531218]